One subsystem of OptFlux repository model iCyh755, a genome-scale metabolic model of an organism that the file does not name: 1 reaction and 1 gene.
The model file names no subsystems; reactions are grouped by the subsystem or pathway that their identifiers have in BiGG, VMH, KEGG or MetaCyc, so a group may be only a fragment of its pathway.

1. 2-Oxoglutarate carboxy-lyase, EC 4.1.1.71
   2-Oxoglutarate + H+ -> CO2 + 4-Oxobutanoate  (cytosol)
   Genes: Cyan8802_4208

Subsystem: TCA cycle IV (2-oxoglutarate decarboxylase)